Molecular Mechanisms of Alcohol-Induced Colorectal Carcinogenesis
Molecular Mechanisms of Alcohol-Induced Colorectal Carcinogenesis. Caroline H. Johnson, et al. Cancers (Basel). 2021 Sep;13(17):4404. PMC8431530, F3

The influence of alcohol consumption on one-carbon metabolism. A schematic representation of the impact of ethanol on the main components of one-carbon metabolism (1CM) consists of three interlinked modules, folate and methionine cycles, and the transsulfuration pathway. Ethanol decreases the bioavailability of folate, a crucial “fuel” in 1CM. This is thought to occur by reducing the uptake of dietary folate and inhibiting enzymes involved in the folate cycle [,,]. Ethanol inhibits methionine synthase (MS/MTR) [] causing hyperhomocysteinemia and disrupts the production of S-adenosyl-methionine (SAM), a global methyl donor. Ethanol may also lower SAM production in a more direct manner by inhibiting methionine S-adenosyltransferase (MAT). DNA methyltransferases (DNMTs) and histone methyltransferases (HMTs) can also be inhibited by ethanol to result in DNA and histone hypomethylation, which would affect gene regulation and expression. This would have a resultant effect on decreasing cellular glutathione levels, augmented by the inhibitory effects of ethanol on cystathionine-β-synthase (CBS) and cystathionine-γ-lyase L (CGL) indicated with red arrow. The resulting elevated levels of ROS and RNS would increase the oxidative and nitrosative damage, further diverting 1CM away from SAM production to augment hypomethylation []. Genetic polymorphisms in methylenetetrahydrofolate reductase (MTHFR) can alter THF production []. Alcohol consumption can decrease THF production by inhibiting MTHFR []. Enzymes are shown in green text and metabolites in black text. DHF: dihydrofolate, THF: tetrahydrofolate, DHFR: dihydrofolate reductase, 5,10-meTHF: 5,10-methylenetetrahydrofolate, 5-meTHF: 5-methylenetetrahydrofolate, MTHFR: methylenetetrahydrofolate reductase, SAH: S-adenosyl-homocysteine. Figure adapted from [].

Candidate Homo sapiens genes, from OCR of the figure and alias matching: DHFR, MTHFR, HLA-DRB1, MTR, BHMT, CBS
